Adenine and Adenosine Salvage (MetaCyc pathway class)

ModelSEED biochemistry holds 11 reactions in this class.

Broader classes: Purine Nucleotide Salvage; Purine Nucleotide Biosynthesis; Nucleoside and Nucleotide Biosynthesis

Pathways whose reactions all fall in this class (6):
- adenine and adenosine salvage I (2 reactions)
- adenine and adenosine salvage II (4 reactions)
- adenine and adenosine salvage III (4 reactions)
- adenine and adenosine salvage V (3 reactions)
- adenine and adenosine salvage VI (1 reactions)
- adenine salvage (3 reactions)